A drug

[Properties]
Formula: C886H1580N230O298S44
Exact mass: 21618.3263
Mol weight: 21634.36

[Efficacy]
Anti-inflammatory

The drug described above: Acetylcysteine zidrimer (USAN/INN)
KEGG drug D12802

[Comment]
Treatment of neuroinflammation in patients with ALS

[Cross-references]
CAS: 2736440-65-4
PubChem: 497621215
